Immune System Model (SBML model, repository sybila/biodivine-boolean-models) (part 3 of 3)

Publication: PMID 22871178

- Cell_ILC2_Helminth [cytosol]: level 1 if S_12 = 1 and S_58 = 1 and S_9 = 1; otherwise 0
   inputs: IL33 [cytosol] (activates), IL25 [cytosol] (activates), Cell_ILC2_Healthy [cytosol] (activates)
   IL-25 and IL-33 primarily target ILC2s
- Cell_B_Healthy [cytosol]: level 1 if S_43 = 1 or S_70 = 1 and S_132 = 1; otherwise 0
   inputs: Merozoites_PF [cytosol] (activates), Param_HealthyState5 [cytosol] (activates), Cell_B_Healthy [cytosol] (activates)
   Merozoites activate B cells
- Cell_Monocytes_EBOV [cytosol]: level 1 if S_31 = 1 and (S_55 = 1 or S_106 = 1); otherwise 0
   inputs: PV_EBOV [cytosol] (activates), Virus_EBOV [extracellular] (activates), Cell_Monocytes_Healthy [cytosol] (activates)
- Cell_B_Helminth [cytosol]: level 1 if S_70 = 1 and S_65 = 1 and S_59 = 1; otherwise 0
   inputs: Cell_B_Healthy [cytosol] (activates), IL13 [cytosol] (activates), IL4 [cytosol] (activates)
   IL13 and IL4 consituitively activate B cells
- IL23 [cytosol]: level 1 if S_47 = 1; otherwise 0
   inputs: Cell_Macrophage_Mtb [cytosol] (activates)
   Activated macrophages produce IL23
- Cell_Macrophage_HIV [cytosol]: level 1 if S_30 = 1 and (S_153 = 1 or S_158 = 1); otherwise 0
   inputs: PV_HIV [cytosol] (activates), Virus_HIV [extracellular] (activates), Cell_Macrophage_Healthy [cytosol] (activates)
   Macrophage HIV is activated by HIV when Healthy macrophage cells are active.
- Cell_Keratinocytes_Healthy [cytosol]: level 1 if S_102 = 1; otherwise 0
   inputs: epithelial_set [extracellular] (activates)
- Cell_Treg_PF [cytosol]: level 1 if S_49 = 1 and S_133 = 1; otherwise 0
   inputs: Cell_Th1_PF [cytosol] (activates), Cell_CD4_Naive [cytosol] (activates)
   PF Treg cells is activated by Plasmodium Falciparum Th1 cells when CD4 Healthy is active.
- Cell_LC_Healthy [cytosol]: level 1 if S_100 = 1; otherwise 0
   inputs: Param_HealthyState11 [cytosol] (activates)
- Cell_Th2_IAV [cytosol]: level 1 if S_49 = 1 and S_60 = 1 and not (S_115 = 1); otherwise 0
   inputs: IL10 [cytosol] (inhibits), Cell_Dendritic_IAV [cytosol] (activates), Cell_CD4_Naive [cytosol] (activates)
- PV_IAV [cytosol]: level 1 if S_80 = 1 and not (S_64 = 1 or S_124 = 1 or S_13 = 1) or S_118 = 1 and not (S_64 = 1 or S_124 = 1 or S_13 = 1); otherwise 0
   inputs: PV_IAV [cytosol] (activates), Cell_Macrophage_IAV [cytosol] (inhibits), Cell_Epithelial_IAV [cytosol] (activates), IgG [cytosol] (inhibits), IgA [cytosol] (inhibits)
   The primary targets for influenza viruses are the epithelial cells that line the respiratory tract and which initiate an antiviral immune response upon detection of the virus.
- IL17A [cytosol]: level 1 if S_26 = 1; otherwise 0
   inputs: Cell_Th17_CandidaAlbicans [cytosol] (activates)
   Th17 cells are a distinct IL-17-producing Th subset
- NO [cytosol]: level 1 if S_56 = 1 and S_1 = 1 or S_52 = 1 and S_122 = 1 or S_95 = 1 or S_52 = 1 and S_133 = 1; otherwise 0
   inputs: Cell_Neutrophil_Leishmania [cytosol] (activates), Cell_Macrophage_PF [cytosol] (activates), IFNg [cytosol] (activates), Cell_Th1_PF [cytosol] (activates), Cell_Macrophage_Leishmania [cytosol] (activates), Cell_Th1_Leishmania [cytosol] (activates)
   NO is a product of macrophages activated by cytokines, microbial compounds or both.
- IgE [cytosol]: level 1 if S_72 = 1; otherwise 0
   inputs: Cell_B_Helminth [cytosol] (activates)
   IgE is synthesised by plasma cells. IgE's main function is immunity to parasites such as helminths like Schistosoma mansoni, Trichinella spiralis, and Fasciola hepatica. IgE is utilized during immune defense against certain protozoan parasites such as Plasmodium falciparum.
- IL6 [cytosol]: level 1 if S_124 = 1 or S_47 = 1 or S_71 = 1 or S_39 = 1 or S_118 = 1 or S_56 = 1 or S_108 = 1; otherwise 0
   inputs: Cell_Monocytes_EBOV [cytosol] (activates), Cell_Macrophage_IAV [cytosol] (activates), Cell_Epithelial_CandidaAlbicans [cytosol] (activates), Cell_Epithelial_IAV [cytosol] (activates), Cell_Macrophage_Leishmania [cytosol] (activates), Cell_Macrophage_Mtb [cytosol] (activates), Cell_Macrophage_EBOV [cytosol] (activates)
   GMCSF induces monocyte and macrophage cytokine production of IL-6, IL-8, G-CSF, M-CSF, TNF, and IL-1b, but less than, for example, LPS.
- Cell_Macrophage_CandidaAlbicans [cytosol]: level 1 if S_30 = 1 and S_146 = 1; otherwise 0
   inputs: Fungi_CandidaAlbicans [extracellular] (activates), Cell_Macrophage_Healthy [cytosol] (activates)
   IL-34 binds to the receptor of M-CSF, thereby stimulating tissue macrophage maturation and differentiation. PRR recognition of C. albicans by macrophages leads to activation of downstream kinasesthat controls metabolism, signal transduction, stress re-sponse and protein fate.
- IL8 [cytosol]: level 1 if S_39 = 1 or S_118 = 1 or S_108 = 1 or S_71 = 1; otherwise 0
   inputs: Cell_Monocytes_EBOV [cytosol] (activates), Cell_Epithelial_IAV [cytosol] (activates), Cell_Epithelial_CandidaAlbicans [cytosol] (activates), Cell_Macrophage_EBOV [cytosol] (activates)
   GMCSF induces monocyte and macrophage cytokine production of IL-6, IL-8, G-CSF, M-CSF, TNF, and IL-1b, but less than, for example, LPS. Human mast cells produce IL-8.
- Cell_Erythrocyte_PF [cytosol]: level 1 if S_101 = 1 and (S_132 = 1 or S_75 = 1 and not (S_132 = 1)); otherwise 0
   inputs: Merozoites_PF [cytosol] (dual effect), Cell_Erythrocyte_Healthy [cytosol] (activates), Sporozoites_PF [extracellular] (activates)
   Plasmodium Falciparum activate Erythrocyte cells.
- Cell_Neutrophil_Healthy [cytosol]: level 1 if S_62 = 1; otherwise 0
   inputs: Param_HealthyState6 [cytosol] (activates)
- Cell_NK_Leishmania [cytosol]: level 1 if S_21 = 1 and S_95 = 1 and S_96 = 1; otherwise 0
   inputs: Cell_NK_Healthy [cytosol] (activates), Cell_Neutrophil_Leishmania [cytosol] (activates), Promastigotes_Leishmania [extracellular] (activates)
- Cell_Mast_Healthy [cytosol]: level 1 if S_100 = 1; otherwise 0
   inputs: Param_HealthyState11 [cytosol] (activates)
- IL15 [cytosol]: level 1 if S_32 = 1 and S_68 = 1 and not (S_115 = 1); otherwise 0
   inputs: Cell_CD8_HIV [cytosol] (activates), IL10 [cytosol] (inhibits), Cell_cDendritic [cytosol] (activates)
- G_CSF [cytosol]: level 1 if S_39 = 1; otherwise 0
   inputs: Cell_Epithelial_CandidaAlbicans [cytosol] (activates)
- iNOS [cytosol]: level 1 if S_122 = 1 and S_56 = 1; otherwise 0
   inputs: IFNg [cytosol] (activates), Cell_Macrophage_Leishmania [cytosol] (activates)
   IFNg activates iNOS when macrophage is active
- Cell_CD8_HPV [cytosol]: level 1 if S_155 = 1 and S_5 = 1; otherwise 0
   inputs: Cell_CD8_HPV [cytosol] (inhibits), Cell_CD8_Naive [cytosol] (activates), Cell_LC_HPV [cytosol] (activates)
- Cell_Neutrophil_Leishmania [cytosol]: level 1 if S_88 = 1 and S_96 = 1; otherwise 0
   inputs: Cell_Neutrophil_Healthy [cytosol] (activates), Promastigotes_Leishmania [extracellular] (activates)
- Cell_Endothelial_Healthy [cytosol]: level 1 if S_100 = 1; otherwise 0
   inputs: Param_HealthyState11 [cytosol] (activates)
- Param_HealthyState8 [cytosol]: level 1 if S_112 = 1; otherwise 0
   inputs: HealthyState [extracellular] (activates)
   HealthyState component activate a parameter node8
- Cell_Th2_Helminth [cytosol]: level 1 if S_59 = 1 and S_24 = 1 and S_49 = 1 and not (S_22 = 1 or S_122 = 1 or S_35 = 1 or S_115 = 1); otherwise 0
   inputs: Cell_Dendritic_Helminth [cytosol] (activates), IFNg [cytosol] (inhibits), IL10 [cytosol] (inhibits), TGFB [cytosol] (inhibits), IL27 [cytosol] (inhibits), Cell_CD4_Naive [cytosol] (activates), IL4 [cytosol] (activates)
   Dendritic cells (DCs) are the only antigen-presenting cell type that has been shown to be indispensable for the initiation of CD4+ T helper 2 (TH2) cell responses
- Param_HealthyState11 [cytosol]: level 1 if not (S_57 = 1 and S_136 = 1); otherwise 0
   inputs: Param_HealthyState10 [cytosol] (activates), Param_HealthyState9 [cytosol] (inhibits)
   Healthy State Parameter 9 and 10 activates Healthy State Parameter11
- Cell_Erythrocyte_Healthy [cytosol]: level 1 if S_157 = 1 and not (S_132 = 1); otherwise 0
   inputs: Merozoites_PF [cytosol] (inhibits), erythrocyte_set [extracellular] (activates)
- Cell_CD4_HIV [cytosol]: level 1 if S_49 = 1 and S_120 = 1; otherwise 0
   inputs: Cell_Dendritic_HIV [cytosol] (activates), Cell_CD4_Naive [cytosol] (activates)
- Organ_Failure_EBOV [cytosol]: level 1 if S_111 = 1; otherwise 0
   inputs: Cell_Hepatocytes_EBOV [cytosol] (activates)
   Infected Hepatocytes activates organ failure (liver)
- Cell_Th1_Mtb [cytosol]: level 1 if S_49 = 1 and S_123 = 1 and S_143 = 1 and S_35 = 1 and S_107 = 1 and not (S_115 = 1); otherwise 0
   inputs: IL12 [cytosol] (activates), IL18 [cytosol] (activates), IL10 [cytosol] (inhibits), Cell_CD4_Naive [cytosol] (activates), IL27 [cytosol] (activates), Cell_Dendritic_Mtb [cytosol] (activates)
   Th1 Mtb is produced by Mtb dendritic cells and IL12 in the presence of Healthy CD4 cells.
- Cell_Dendritic_Mtb [cytosol]: level 1 if S_154 = 1 and S_4 = 1 or S_4 = 1 and S_121 = 1; otherwise 0
   inputs: Rep_Mtb [cytosol] (activates), Apoptosis_Macrophage_Mtb [cytosol] (activates), Cell_Dendritic_Healthy [cytosol] (activates)
   Healthy Dendritic cells becomes Mtb dendritic cells when apoptosis of macrophage mtb is active.
- Cell_Macrophage_EBOV [cytosol]: level 1 if S_30 = 1 and (S_55 = 1 or S_106 = 1) and not (S_66 = 1 or S_13 = 1); otherwise 0
   inputs: PV_EBOV [cytosol] (activates), Virus_EBOV [extracellular] (activates), Cell_CD8_EBOV [cytosol] (inhibits), IgG [cytosol] (inhibits), Cell_Macrophage_Healthy [cytosol] (activates)
   Increases in the levels of inflammatory cytokines IFN-γ, IFN-α, interleukin-2 (IL-2), IL-10, and tumor necrosis factor alpha were associated with fatality from Ebola hemorrhagic fever Macrophages is stimulated with EBOV virus
- Cell_NK_HIV [cytosol]: level 1 if S_21 = 1 and S_91 = 1 and S_123 = 1 and S_143 = 1 and S_68 = 1; otherwise 0
   inputs: Cell_NK_Healthy [cytosol] (activates), IL15 [cytosol] (activates), IL12 [cytosol] (activates), Cell_CD8_HIV [cytosol] (activates), IL18 [cytosol] (activates)
- IL1 [cytosol]: level 1 if S_108 = 1 or S_107 = 1 or S_47 = 1 or S_39 = 1; otherwise 0
   inputs: Cell_Epithelial_CandidaAlbicans [cytosol] (activates), Cell_Macrophage_Mtb [cytosol] (activates), IL4 [cytosol] (inhibits), Cell_Macrophage_EBOV [cytosol] (activates), Cell_Dendritic_Mtb [cytosol] (activates)
   GMCSF induces monocyte and macrophage cytokine production of IL-6, IL-8, G-CSF, M-CSF, TNF, and IL-1b, but less than, for example, LPS.
- Cell_Hepatocytes_EBOV [cytosol]: level 1 if S_126 = 1 and S_55 = 1; otherwise 0
   inputs: PV_EBOV [cytosol] (activates), Cell_Hepatocytes_Healthy [cytosol] (activates)
   Hepatocytes is stimulated with EBOV VLPs
- Cell_NK_PF [cytosol]: level 1 if S_156 = 1 and S_133 = 1 and not (S_115 = 1 and S_77 = 1) or S_21 = 1 and S_123 = 1 and S_6 = 1 and not (S_115 = 1 and S_77 = 1); otherwise 0
   inputs: Cell_NK_Healthy [cytosol] (activates), IL12 [cytosol] (activates), Cell_Th1_PF [cytosol] (activates), IL10 [cytosol] (inhibits), Cell_Treg_PF [cytosol] (activates), Cell_Dendritic_PF [cytosol] (activates), IL2 [cytosol] (activates)
   Plasmodium Falciparum Dendritic cells and IL12 activate NK PF when healthy NK cells is active
- Cell_Treg_HIV [cytosol]: level 1 if S_49 = 1 and S_128 = 1; otherwise 0
   inputs: Cell_pDendritic_HIV [cytosol] (activates), Cell_CD4_Naive [cytosol] (activates)
- IL10 [cytosol]: level 1 if S_114 = 1 or S_77 = 1 and S_133 = 1 or S_71 = 1 or S_107 = 1 and S_160 = 1 or S_56 = 1 or S_108 = 1 or S_47 = 1 and S_105 = 1 or S_99 = 1 or S_119 = 1 or S_36 = 1; otherwise 0
   inputs: Cell_CD8_Mtb [cytosol] (activates), Cell_Th1_PF [cytosol] (activates), Cell_Treg_PF [cytosol] (activates), Cell_Keratinocytes_HPV [cytosol] (activates), Cell_Treg_HIV [cytosol] (activates), Cell_Macrophage_EBOV [cytosol] (activates), Cell_Monocytes_EBOV [cytosol] (activates), Cell_Treg_IAV [cytosol] (activates), Cell_Macrophage_Leishmania [cytosol] (activates), Cell_Th2_Helminth [cytosol] (activates), Cell_Macrophage_Mtb [cytosol] (activates), Cell_Th1_Mtb [cytosol] (activates), Cell_Dendritic_Mtb [cytosol] (activates)
   T lymphocytes, macrophages are major producers of IL-10 IL-10 is produced by almost all cell types within the innate (including macrophages, monocytes, dendritic cells (DCs), mast cells, neutrophils, eosinophils and natural killer cells) and adaptive (including CD4+ T cells, CD8+ T cells and B cells) immune systems.
- Cell_monocytes_leishmania [cytosol]: level 1 if S_31 = 1 and S_96 = 1; otherwise 0
   inputs: Promastigotes_Leishmania [extracellular] (activates), Cell_Monocytes_Healthy [cytosol] (activates)
- Amastgotes_Leishmania [cytosol]: level 1 if S_56 = 1 and not (S_122 = 1) or S_144 = 1 and not (S_122 = 1); otherwise 0
   inputs: IFNg [cytosol] (inhibits), Cell_Dendritic_Leishmania [cytosol] (activates), Cell_NK_Leishmania [cytosol] (inhibits), Cell_Macrophage_Leishmania [cytosol] (activates)
   Leishmania replicates in macrophages and Dendritic cells
- Cell_Epithelial_IAV [cytosol]: level 1 if S_50 = 1 and (S_80 = 1 or S_20 = 1) and not (S_124 = 1 or S_163 = 1 or S_7 = 1); otherwise 0
   inputs: PV_IAV [cytosol] (activates), Cell_CD8_IAV [cytosol] (inhibits), Cell_Epithelial_Healthy [cytosol] (activates), Cell_NK_IAV [cytosol] (inhibits), Cell_Macrophage_IAV [cytosol] (inhibits), Virus_IAV [extracellular] (activates)
   Influenza virus infect epithelial cells
- Cell_Treg_IAV [cytosol]: level 1 if S_49 = 1 and (S_79 = 1 or S_8 = 1); otherwise 0
   inputs: Cell_Th2_IAV [cytosol] (activates), Cell_CD4_Naive [cytosol] (activates), Cell_Th1_IAV [cytosol] (activates)
- Cell_Dendritic_HIV [cytosol]: level 1 if S_4 = 1 and (S_61 = 1 or S_158 = 1); otherwise 0
   inputs: Cell_LC_HIV [cytosol] (activates), Cell_CD8_HIV [cytosol] (inhibits), Virus_HIV [extracellular] (activates), Cell_Dendritic_Healthy [cytosol] (activates)
   Dendritic HIV is activated by HIV in the presence of Healthy Dendritic cells.
- Apoptosis_Macrophage_Mtb [cytosol]: level 1 if S_159 = 1 and S_47 = 1; otherwise 0
   inputs: TNFa [cytosol] (activates), Cell_Macrophage_Mtb [cytosol] (activates)
   TNFa produced by Mtb macrophage induce macrophage apoptosis.
- IFNg [cytosol]: level 1 if S_94 = 1 and not (S_115 = 1) or S_66 = 1 and not (S_115 = 1) or S_1 = 1 or S_41 = 1 and not (S_115 = 1) or S_26 = 1 and S_146 = 1 or S_133 = 1 or S_164 = 1 or S_108 = 1 and not (S_115 = 1) or S_113 = 1 or S_71 = 1 and not (S_115 = 1) or S_89 = 1 or S_103 = 1 or S_127 = 1 and not (S_115 = 1) or S_68 = 1 or S_19 = 1 and not (S_115 = 1) or S_160 = 1 and not (S_115 = 1) or S_105 = 1 and not (S_115 = 1) or S_8 = 1; otherwise 0
   inputs: Cell_CD8_HPV [cytosol] (activates), Cell_CD8_Mtb [cytosol] (activates), Cell_Th1_PF [cytosol] (activates), Cell_CD8_HIV [cytosol] (activates), Cell_CD4_HIV [cytosol] (activates), IL10 [cytosol] (inhibits), Cell_NK_HPV [cytosol] (activates), Cell_CD8_PF [cytosol] (activates), Cell_Th1_IAV [cytosol] (activates), Cell_Macrophage_EBOV [cytosol] (activates), Cell_Monocytes_EBOV [cytosol] (activates), Cell_Th1_EBOV [cytosol] (activates), Cell_Th17_CandidaAlbicans [cytosol] (activates), Cell_CD8_EBOV [cytosol] (activates), Cell_NK_PF [cytosol] (activates), Cell_NK_Leishmania [cytosol] (activates), Fungi_CandidaAlbicans [extracellular] (activates), Cell_Th1_Leishmania [cytosol] (activates), Cell_Th1_HPV [cytosol] (activates), Cell_Th1_Mtb [cytosol] (activates)
   IL-18 induces IFN-γ production by Th1 cells, T cells, and B cells, in collaboration with IL-12 and by cloned NK cells without help from IL-12
- IL12 [cytosol]: level 1 if S_6 = 1 or S_32 = 1 and S_68 = 1 and not (S_115 = 1) or S_144 = 1 or S_108 = 1 or S_124 = 1 or S_71 = 1 or S_52 = 1 or S_47 = 1 or S_18 = 1 or S_107 = 1; otherwise 0
   inputs: Cell_Monocytes_EBOV [cytosol] (activates), Cell_Macrophage_PF [cytosol] (activates), Cell_Dendritic_EBOV [cytosol] (activates), Cell_CD8_HIV [cytosol] (activates), Cell_Dendritic_Leishmania [cytosol] (activates), IL10 [cytosol] (inhibits), Cell_Macrophage_IAV [cytosol] (activates), Cell_cDendritic [cytosol] (activates), Cell_Dendritic_PF [cytosol] (activates), Cell_Macrophage_Mtb [cytosol] (activates), Cell_Macrophage_EBOV [cytosol] (activates), Cell_Dendritic_Mtb [cytosol] (activates)
   IL-12 as the mandatory molecule secreted by CD40-activated DC
- Cell_Macrophage_IAV [cytosol]: level 1 if S_30 = 1 and S_118 = 1 and not (S_163 = 1); otherwise 0
   inputs: Cell_CD8_IAV [cytosol] (inhibits), Cell_Epithelial_IAV [cytosol] (activates), Cell_Macrophage_Healthy [cytosol] (activates)
- Cell_Macrophage_Helminth [cytosol]: level 1 if S_59 = 1 and S_142 = 1 and S_65 = 1 and S_30 = 1 and not (S_83 = 1) or S_30 = 1 and S_142 = 1 and not (S_83 = 1); otherwise 0
   inputs: Larvae_Helminth [extracellular] (activates), IL13 [cytosol] (activates), IL4 [cytosol] (activates), Cell_Macrophage_Healthy [cytosol] (activates), IgE [cytosol] (inhibits)
   Macrophage activation occurs in response to products derived from or associated with parasitic infections, such as parasitic antigen and interleukins (IL)-4 and -13, and promotes antiparasitic functionalities as well as those involved in tissue repair and remodeling
- Cell_Hepatocytes_Healthy [cytosol]: level 1 if S_112 = 1 or S_162 = 1; otherwise 0
   inputs: HealthyState [extracellular] (activates), Param_HealthyState1 [cytosol] (activates)
- Cell_Th1_HPV [cytosol]: level 1 if S_49 = 1 and S_5 = 1; otherwise 0
   inputs: Cell_LC_HPV [cytosol] (activates), Cell_Th1_HPV [cytosol] (inhibits), Cell_CD4_Naive [cytosol] (activates)
   CCL20 is the most potent inducer of immature LC migration to the skin but also attracts CCR6-positive memory B and T lymphocytes. CXCL9 and CXCL10 are CXCR3 ligands that recruit activated Th1 cells and help establish a local adaptive immune response
- Cell_pDendritic_HIV [cytosol]: level 1 if S_150 = 1 and S_153 = 1; otherwise 0
   inputs: PV_HIV [cytosol] (activates), Cell_pDendritic [cytosol] (activates)
- Cell_Th17_IAV [cytosol]: level 1 if S_49 = 1 and S_80 = 1; otherwise 0
   inputs: PV_IAV [cytosol] (activates), Cell_CD4_Naive [cytosol] (activates)
- Apoptosis_Neutrophil_Mtb [cytosol]: level 1 if S_159 = 1 and S_14 = 1; otherwise 0
   inputs: TNFa [cytosol] (activates), Cell_Neutrophil_Mtb [cytosol] (activates)
   TNFa produced by Mtb neutrophil induce neutrophil apoptosis.
- M_CSF [cytosol]: level 1 if S_23 = 1; otherwise 0
   inputs: GM_CSF [cytosol] (activates)
   GMCSF induces monocyte and macrophage cytokine production of IL-6, IL-8, G-CSF, M-CSF, TNF, and IL-1b, but less than, for example, LPS.
- Merozoites_PF [cytosol]: level 1 if S_87 = 1 and not (S_6 = 1 or S_52 = 1) or S_132 = 1 and not (S_151 = 1 and S_52 = 1 or S_13 = 1 and S_138 = 1 or S_82 = 1 and S_52 = 1 or S_6 = 1 or S_52 = 1); otherwise 0
   inputs: Merozoites_PF [cytosol] (activates), O2 [cytosol] (inhibits), Cell_Macrophage_PF [cytosol] (dual effect), Cell_B_PF [cytosol] (activates), IgG [cytosol] (inhibits), Cell_Erythrocyte_PF [cytosol] (activates), NO [cytosol] (inhibits), Cell_Dendritic_PF [cytosol] (inhibits)
   internal PF is activated by Plasmodium Falciparum Erythrocyte
- Cell_Th1_PF [cytosol]: level 1 if S_123 = 1 and (S_49 = 1 and S_6 = 1 or S_52 = 1 and S_49 = 1) and not (S_115 = 1 and S_133 = 1 or S_22 = 1 and S_133 = 1) or S_122 = 1 and (S_133 = 1 or S_113 = 1) and not (S_115 = 1 and S_133 = 1 or S_22 = 1 and S_133 = 1); otherwise 0
   inputs: Cell_Macrophage_PF [cytosol] (activates), IL12 [cytosol] (activates), IFNg [cytosol] (activates), Cell_Th1_PF [cytosol] (activates), IL10 [cytosol] (inhibits), Cell_NK_PF [cytosol] (activates), TGFB [cytosol] (inhibits), Cell_CD4_Naive [cytosol] (activates), Cell_Dendritic_PF [cytosol] (activates)
   PF Dendritic cells and IL12 activate Plasmodium Falciparum Th1 cells when CD4 Healthy is active.
- IL17F [cytosol]: level 1 if S_26 = 1; otherwise 0
   inputs: Cell_Th17_CandidaAlbicans [cytosol] (activates)
   Th-17 cells can also express IL-17F, IL-22, and IL-21
- Cell_Mast [cytosol]: level 1 if S_84 = 1 or S_58 = 1; otherwise 0
   inputs: IL33 [cytosol] (activates), IL6 [cytosol] (activates)
   Combination of stem cell factor (SCF) and interleukin-6 (IL-6) significantly promoted proliferation of human mast cells from cord blood CD34+ cells.
- Param_HealthyState10 [cytosol]: level 1 if S_112 = 1; otherwise 0
   inputs: HealthyState [extracellular] (activates)
   HealthyState component activate a parameter node10
- Cell_NKT_Resting [cytosol]: level 1 if S_112 = 1; otherwise 0
   inputs: HealthyState [extracellular] (activates)
- Cell_B_PF [cytosol]: level 1 if S_70 = 1 and (S_132 = 1 or S_133 = 1 or S_138 = 1); otherwise 0
   inputs: Merozoites_PF [cytosol] (activates), Cell_Th1_PF [cytosol] (activates), Cell_B_PF [cytosol] (activates), Cell_B_Healthy [cytosol] (activates)
   Healthy B cells activate Plasmodium Falciparum B cells when Th1 PF is active.
- IFNa [cytosol]: level 1 if S_128 = 1 or S_32 = 1 and S_68 = 1; otherwise 0
   inputs: Cell_pDendritic_HIV [cytosol] (activates), Cell_CD8_HIV [cytosol] (activates), Cell_cDendritic [cytosol] (activates)
- Cell_Dendritic_CandidaAlbicans [cytosol]: level 1 if S_4 = 1 and S_39 = 1; otherwise 0
   inputs: Cell_Th17_CandidaAlbicans [cytosol] (inhibits), Cell_Dendritic_Healthy [cytosol] (activates), Cell_Epithelial_CandidaAlbicans [cytosol] (activates)
   Immature DCs patrol the peripheral tissues beneath mucosal surfaces and are recruited to the site of infection in response to chemokines and antimicrobial peptides (e.gImmature DCs patrol the peripheral tissues beneath mucosal surfaces and are recruited to the site of infection in response to chemokines and antimicrobial peptides (e.g., CCL206-8 and β-defensin respectively), secreted by epithelial cells in response to microbial infection.., CCL206-8 and β-defensin 29,10 respectively), secreted by epithelial cells in response to microbial infection.
- IL21 [cytosol]: level 1 if S_26 = 1 or S_84 = 1; otherwise 0
   inputs: Cell_Th17_CandidaAlbicans [cytosol] (activates), IL6 [cytosol] (activates)
   Interleukin-21 is an IL-2 family cytokine produced by activated T cells to regulate immune responses IL-6 increased IL-21 production by human CD4+ T cells
- IL18 [cytosol]: level 1 if S_47 = 1 or S_32 = 1 and S_68 = 1 and not (S_115 = 1); otherwise 0
   inputs: Cell_CD8_HIV [cytosol] (activates), IL10 [cytosol] (inhibits), Cell_cDendritic [cytosol] (activates), Cell_Macrophage_Mtb [cytosol] (activates)
   IL-18 is produced by many cell types, such as Kupffer cells, keratinocytes, macrophages, dendritic cells, and activated T cells stimulated by LPS.
- Cell_Dendritic_Leishmania [cytosol]: level 1 if S_4 = 1 and S_96 = 1 or S_116 = 1 and S_96 = 1; otherwise 0
   inputs: Cell_monocytes_leishmania [cytosol] (activates), Cell_Dendritic_Healthy [cytosol] (activates), Promastigotes_Leishmania [extracellular] (activates)
   Leishmania activates Dendritic cells
- Param_HealthyState7 [cytosol]: level 1 if S_43 = 1 and S_62 = 1; otherwise 0
   inputs: Param_HealthyState5 [cytosol] (activates), Param_HealthyState6 [cytosol] (activates)
   Healthy State Parameter5 and 6 activates Healthy State Parameter7
- DaughterCells_CandidaAlbicans [cytosol]: level 1 if S_146 = 1 and not (S_81 = 1 or S_134 = 1 or S_25 = 1); otherwise 0
   inputs: IL17A [cytosol] (inhibits), Fungi_CandidaAlbicans [extracellular] (activates), IL22 [cytosol] (inhibits), IL17F [cytosol] (inhibits)
- Vascular_Leakage_EBOV [cytosol]: level 1 if S_122 = 1 and (S_71 = 1 or S_19 = 1 or S_66 = 1 or S_108 = 1) or S_86 = 1 and (S_71 = 1 or S_108 = 1) or S_84 = 1 and (S_71 = 1 or S_108 = 1) or S_159 = 1 and (S_71 = 1 or S_108 = 1); otherwise 0
   inputs: Cell_Monocytes_EBOV [cytosol] (activates), Cell_Th1_EBOV [cytosol] (activates), IL8 [cytosol] (activates), IFNg [cytosol] (activates), IL6 [cytosol] (activates), TNFa [cytosol] (activates), Cell_CD8_EBOV [cytosol] (activates), Cell_Macrophage_EBOV [cytosol] (activates)
- Adult_Helminth [cytosol]: level 1 if S_142 = 1 and not (S_83 = 1 or S_13 = 1 or S_99 = 1); otherwise 0
   inputs: Larvae_Helminth [extracellular] (activates), IgG [cytosol] (inhibits), Cell_Th2_Helminth [cytosol] (inhibits), IgE [cytosol] (inhibits)
   In humans the larvae migrate to the lungs and trachea, from which they are swallowed before maturing into adults in the small intestine. Helminth infections induce strong IgE responses, which in combination with high Ag levels would be expected to lead to allergic symptoms and possibly anaphylaxis
- Cell_pDendritic [cytosol]: level 1 if S_145 = 1; otherwise 0
   inputs: Param_HealthyState7 [cytosol] (activates)
- O2 [cytosol]: level 1 if S_52 = 1 and S_122 = 1; otherwise 0
   inputs: Cell_Macrophage_PF [cytosol] (activates), IFNg [cytosol] (activates)
- Cell_B_EBOV [cytosol]: level 1 if S_70 = 1 and S_18 = 1 and not (S_159 = 1 or S_115 = 1); otherwise 0
   inputs: Cell_Dendritic_EBOV [cytosol] (activates), TNFa [cytosol] (inhibits), IL10 [cytosol] (inhibits), Cell_B_Healthy [cytosol] (activates)
   B cell is activated by dendritic Ebola when Healthy B cells are present.
- PV_HIV [cytosol]: level 1 if S_44 = 1 and not (S_68 = 1 and S_49 = 1) or S_74 = 1 and not (S_68 = 1 and S_49 = 1) or S_153 = 1 and not (S_64 = 1 or S_15 = 1 or S_68 = 1 and S_49 = 1 or S_139 = 1 or S_13 = 1) or S_38 = 1 and not (S_153 = 1); otherwise 0
   inputs: PV_HIV [cytosol] (dual effect), paramPV [extracellular] (activates), Cell_CD4_HIV_infected [cytosol] (activates), Cell_CD8_HIV [cytosol] (inhibits), Cell_Macrophage_HIV [cytosol] (activates), IFNb [cytosol] (inhibits), IFNa [cytosol] (inhibits), IgG [cytosol] (inhibits), Cell_CD4_Naive [cytosol] (activates), IgA [cytosol] (inhibits)
- Rep_Mtb [cytosol]: level 1 if S_107 = 1 and not (S_159 = 1 and (S_160 = 1 or S_105 = 1) or S_122 = 1 and (S_160 = 1 or S_105 = 1)) or S_154 = 1 and not (S_159 = 1 and (S_160 = 1 or S_105 = 1) or S_122 = 1 and (S_160 = 1 or S_105 = 1)) or S_14 = 1 and not (S_159 = 1 and (S_160 = 1 or S_105 = 1) or S_122 = 1 and (S_160 = 1 or S_105 = 1)) or S_47 = 1 and not (S_159 = 1 and (S_160 = 1 or S_105 = 1) or S_122 = 1 and (S_160 = 1 or S_105 = 1)); otherwise 0
   inputs: Rep_Mtb [cytosol] (activates), Cell_CD8_Mtb [cytosol] (activates), IFNg [cytosol] (inhibits), TNFa [cytosol] (inhibits), Cell_Neutrophil_Mtb [cytosol] (activates), Cell_Th1_Mtb [cytosol] (activates), Cell_Macrophage_Mtb [cytosol] (activates), Cell_Dendritic_Mtb [cytosol] (activates)
   Dendritic Mtb, Macrophage Mtb, and Neutrophil Mtb produce replication of Mtb.
- Cell_CD8_Naive [cytosol]: level 1 if S_155 = 1 and not (S_155 = 1) and not (S_153 = 1) or S_112 = 1 and not (S_153 = 1); otherwise 0
   inputs: PV_HIV [cytosol] (inhibits), HealthyState [extracellular] (activates), Cell_CD8_Naive [cytosol] (dual effect)
- IL2 [cytosol]: level 1 if S_133 = 1 or S_8 = 1; otherwise 0
   inputs: Cell_Th1_PF [cytosol] (activates), Cell_Th1_IAV [cytosol] (activates)
   Th1 cells secrete the cytokines interleukin 2 (IL-2), interferon γ (IFN-γ) and tumor necrosis factor β (TNF-β), and are efficient in eliminating intracellular pathogens like Leishmania via macrophage activation.
- TNFa [cytosol]: level 1 if S_71 = 1 or S_52 = 1 or S_47 = 1 and not (S_115 = 1) or S_56 = 1 or S_124 = 1 or S_108 = 1; otherwise 0
   inputs: Cell_Monocytes_EBOV [cytosol] (activates), Cell_Macrophage_PF [cytosol] (activates), IL10 [cytosol] (inhibits), Cell_Macrophage_IAV [cytosol] (activates), Cell_Macrophage_Leishmania [cytosol] (activates), Cell_Macrophage_Mtb [cytosol] (activates), Cell_Macrophage_EBOV [cytosol] (activates)
   GMCSF induces monocyte and macrophage cytokine production of IL-6, IL-8, G-CSF, M-CSF, TNF, and IL-1b, but less than, for example, LPS. Macrophage Mtb activates TNFa.
- Cell_CD8_Mtb [cytosol]: level 1 if S_14 = 1 or S_49 = 1 and S_107 = 1 or S_107 = 1 or S_47 = 1; otherwise 0
   inputs: Cell_Neutrophil_Mtb [cytosol] (activates), Cell_CD4_Naive [cytosol] (activates), Cell_Macrophage_Mtb [cytosol] (activates), Cell_Dendritic_Mtb [cytosol] (activates)
   Healthy CD4 cell becmes CD8 Mtb using Mtb Dendritic cells, Macrophage cells, Neutrophil cells
- Cell_CD8_Leishmania [cytosol]: level 1 if S_155 = 1 and S_117 = 1; otherwise 0
   inputs: Cell_CD8_Naive [cytosol] (activates), Amastgotes_Leishmania [cytosol] (activates)
   Naive cells differentiate into subtypes
- Param_HealthyState1 [cytosol]: level 1 if S_112 = 1; otherwise 0
   inputs: HealthyState [extracellular] (activates)
   HealthyState component activate a parameter node1
- Cell_CD8_IAV [cytosol]: level 1 if S_122 = 1 and S_8 = 1 or S_156 = 1 and S_8 = 1 or S_155 = 1 and S_60 = 1; otherwise 0
   inputs: IFNg [cytosol] (activates), IL10 [cytosol] (inhibits), Cell_CD8_Naive [cytosol] (activates), Cell_Dendritic_IAV [cytosol] (activates), Cell_Th1_IAV [cytosol] (activates), IL2 [cytosol] (activates)
- Cell_CD8_PF [cytosol]: level 1 if S_155 = 1 and S_6 = 1; otherwise 0
   inputs: Cell_CD8_Naive [cytosol] (activates), Cell_Dendritic_PF [cytosol] (activates)
   Healthy CD4 cells activate Plasmodium Falciparum CD8 cells when Dendritic PF is active.